L-tryptophan biosynthesis in Nitrobacter hamburgensis (strain DSM 10229 / NCIMB 13809 / X14)

Class: Amino-acid biosynthesis

Sub-pathway: L-tryptophan from chorismate
Step 2 of 5: Anthranilate phosphoribosyltransferase, gene trpD (Nham_1734), UniProt Q1QMJ8, EC 2.4.2.18
  N-(5-phospho-beta-D-ribosyl)anthranilate + diphosphate = 5-phospho-alpha-D-ribose 1-diphosphate + anthranilate [RHEA:11768]
  Cofactors: Mg(2+)
  Evidence for the pathway: by sequence model
Step 3 of 5: N-(5'-phosphoribosyl)anthranilate isomerase, gene trpF (Nham_0064), UniProt Q1QS32, EC 5.3.1.24
  N-(5-phospho-beta-D-ribosyl)anthranilate = 1-(2-carboxyphenylamino)-1-deoxy-D-ribulose 5-phosphate [RHEA:21540]
  Evidence for the pathway: by sequence model
Step 4 of 5: Indole-3-glycerol phosphate synthase, gene trpC (Nham_1733), UniProt Q1QMJ9, EC 4.1.1.48
  1-(2-carboxyphenylamino)-1-deoxy-D-ribulose 5-phosphate + H(+) = (1S,2R)-1-C-(indol-3-yl)glycerol 3-phosphate + CO2 + H2O [RHEA:23476]
  Evidence for the pathway: by sequence model
Step 5 of 5: Tryptophan synthase alpha chain, gene trpA (Nham_0062), UniProt Q1QS34, EC 4.2.1.20
  (1S,2R)-1-C-(indol-3-yl)glycerol 3-phosphate + L-serine = D-glyceraldehyde 3-phosphate + L-tryptophan + H2O [RHEA:10532]
  Function: The alpha subunit is responsible for the aldol cleavage of indoleglycerol phosphate to indole and glyceraldehyde 3-phosphate.
  Evidence for the pathway: by sequence model
